Pathway: menaquinone biosynthesis
Organism: Streptomyces griseus subsp. griseus (strain JCM 4626 / CBS 651.72 / NBRC 13350 / KCC S-0626 / ISP 5235)

Class: Quinol/quinone metabolism

Sub-pathway: menaquinol from 1,4-dihydroxy-2-naphthoate
Step 2 of 2: Demethylmenaquinone methyltransferase, gene menG (SGR_2990), UniProt B1W525, EC 2.1.1.163
  a 2-demethylmenaquinol + S-adenosyl-L-methionine = a menaquinol + S-adenosyl-L-homocysteine + H(+) [RHEA:42640]
  Function: Methyltransferase required for the conversion of demethylmenaquinol (DMKH2) to menaquinol (MKH2).
  Evidence for the pathway: by sequence model
